Reaction: 2-Phosphonoacetaldehyde <-> Phosphonoacetate (SABIO-RK)
Pathways: Metabolic pathways; Microbial metabolism in diverse environments; Phosphonate and phosphinate metabolism
KEGG Reaction: R04251